Subunit: UBE2G1
Organism: Homo sapiens

Complexes listed under this subunit:
UBE2G1 x2, Q96H31 x2 [PDB; PDB:6d68]
HT_DM_Cluster345: CALB1, CABP4, UBE2G1, CALML6, CABP5, CABP2, CABP1 [Compleat; PMID 22036573]